Mir449b (MGI:MGI:3718803)
Organism: Mus musculus
Type: Gene Ontology causal activity model

Annotated activities:
- Mir449b acts causally upstream of or within spermatogenesis [genetic interaction: PMID 24982181]
- Mir449b acts causally upstream of or within post-embryonic development [genetic interaction: PMID 24982181]
- Mir449b acts causally upstream of or within embryonic brain development [genetic interaction: PMID 24982181]
- Mir449b acts causally upstream of or within negative regulation of gene expression [genetic interaction: PMID 24982181]
- Mir449b acts causally upstream of or within motile cilium assembly [genetic interaction: PMID 24982181]
- Mir449b acts causally upstream of or within multicellular organism growth [genetic interaction: PMID 24982181]